HMGB1: pathway-derived functional interactions
Reactome functional interaction network. Organism: Homo sapiens.

HMGB1 acts on [activation] CHUK, DFFB, H1-0, IKBKB, IKBKG, NFKB1, NFKB2, RELA, RHOA, SNAP23.
HMGB1 is acted on by [activation] GSDMD, GSDME.
HMGB1 is acted on by [expression control] CEBPA, NFIC, POU5F1, TAF1.
HMGB1 is functionally linked, without direction, to [same complex, shared input] AGER, BTK, IRAK1, IRAK2, IRAK4, ITGAM, ITGAV, ITGB2, ITGB3, LY96, MAPK1, MAPK3, MYD88, TIRAP, TLR1, TLR2, TLR4, TRAF6.
HMGB1 is inhibited by (-) [inhibition] IRAK3, SIGIRR, SOCS1.